Kinetic measurements of one enzymatic reaction
Sphingobium xenophagum: 1,2-dihydroxynaphthalene dioxygenase (EC 1.13.11.56), nsaC (P74836). Source: Purification and characterization of a 1,2-dihydroxynaphthalene dioxygenase from a bacterium that degrades naphthalenesulfonic acids (PMID 2050635).
  forward direction; pH 5.5; concentration(unknown compound) 0.001 to 0.05 mg/ml, Km(Naphthalene-1,2-diol) 3.4e-05 M, concentration(Naphthalene-1,2-diol) 0 to 0.0004 M

Reaction: O2 + Naphthalene-1,2-diol <-> 2-Hydroxychromene-2-carboxylate (SABIO-RK)
Pathways: Degradation of aromatic compounds; Metabolic pathways; Microbial metabolism in diverse environments; Naphthalene degradation
KEGG Reaction: R04117
MetaNetX Reaction: MNXR108668
Rhea Reaction: 27313
MetaCyc Reaction: RXN-8612